A human gene variant entry

## Variations
  mutations; OmimVar: 613274

## Networks
  Molybdenum cofactor biosynthesis (nt06025)

## Diseases
  Xanthinuria (H00192)

This variant is MOCOS deficiency.
KEGG variant 55034v1, Homo sapiens
Type: Loss of function
Gene: MOCOS  molybdenum cofactor sulfurase

## References
  Ichida K et al. Mutation of human molybdenum cofactor sulfurase gene is responsible for classical xanthinuria type II. Biochem Biophys Res Commun 282:1194-200 (2001) PMID:11302742
